CAVIN2 (serum deprivation response)
Signalling relations curated in SPIKE. Organism: Homo sapiens.

- Interacts with: NUDT18 (Y2H) [PMID 16189514, 17145710]; PLEKHF2 (IP) [PMID 16189514]; CLEC11A (IP) [PMID 19722192]